One subsystem of ic_1306, a genome-scale metabolic model of Escherichia coli CFT073: 12 reactions and 13 genes.

1. Glucose 6-phosphate dehydrogenase, EC 1.1.1.363, 1.1.1.49
   D-Glucose 6-phosphate + NADP+ ⇌ 6-phospho-D-glucono-1,5-lactone + H+ + NADPH  (cytosol)
   Genes: C_RS10725

2. 6-phosphogluconolactonase, EC 3.1.1.31
   6-phospho-D-glucono-1,5-lactone + H2O → 6-Phospho-D-gluconate + H+  (cytosol)
   Genes: C_RS04000

3. 6-phosphogluconate dehydratase, EC 4.2.1.12
   6-Phospho-D-gluconate → 2-Dehydro-3-deoxy-D-gluconate 6-phosphate + H2O  (cytosol)
   Genes: C_RS10720

4. 2-dehydro-3-deoxy-phosphogluconate aldolase, EC 4.1.2.14, 4.1.2.55
   2-Dehydro-3-deoxy-D-gluconate 6-phosphate → Glyceraldehyde 3-phosphate + Pyruvate  (cytosol)
   Genes: C_RS10715

5. Transketolase, EC 2.2.1.1
   D-Erythrose 4-phosphate + D-Xylulose 5-phosphate ⇌ D-Fructose 6-phosphate + Glyceraldehyde 3-phosphate  (cytosol)
   Genes: C_RS14205

6. Transaldolase, EC 2.2.1.2
   Glyceraldehyde 3-phosphate + Sedoheptulose 7-phosphate ⇌ D-Erythrose 4-phosphate + D-Fructose 6-phosphate  (cytosol)
   Genes: C_RS14200 or C_RS00050

7. Sedoheptulose 1,7-bisphosphate D-glyceraldehyde-3-phosphate-lyase, EC 4.1.2.13
   Sedoheptulose 1,7-bisphosphate ⇌ Dihydroxyacetone phosphate + D-Erythrose 4-phosphate  (cytosol)
   Genes: C_RS16635

8. Transketolase, EC 2.2.1.1
   Alpha-D-Ribose 5-phosphate + D-Xylulose 5-phosphate ⇌ Glyceraldehyde 3-phosphate + Sedoheptulose 7-phosphate  (cytosol)
   Genes: C_RS14205

9. Phosphofructokinase (s7p), EC 2.7.1.11
   ATP + Sedoheptulose 7-phosphate → ADP + H+ + Sedoheptulose 1,7-bisphosphate  (cytosol)
   Genes: C_RS23005

10. Phosphogluconate dehydrogenase, EC 1.1.1.44, 1.1.1.351
   6-Phospho-D-gluconate + NADP+ → CO2 + NADPH + D-Ribulose 5-phosphate  (cytosol)
   Genes: C_RS12130

11. Ribulose 5-phosphate 3-epimerase, EC 5.1.3.1
   D-Ribulose 5-phosphate ⇌ D-Xylulose 5-phosphate  (cytosol)
   Genes: C_RS19685

12. Ribose-5-phosphate isomerase, EC 5.3.1.6
   Alpha-D-Ribose 5-phosphate ⇌ D-Ribulose 5-phosphate  (cytosol)
   Genes: C_RS16595 or C_RS24100

Genes: C_RS10715, C_RS10720, C_RS16635, C_RS10725, C_RS12130, C_RS23005, C_RS04000, C_RS19685, C_RS16595, C_RS24100, C_RS14205, C_RS14200, C_RS00050

Subsystem: Pentose Phosphate Pathway